Dnalc1: innate immunity interactions
Curated in InnateDB. Organism: Mus musculus.

- Dnalc1 interacts with Irf8 (physical association; Dnalc1 dna). chromatin immunoprecipitation array, macrophage, ascites, PMID 21731497